Histone modifications
Bos taurus pathway, WikiPathways WP3123
This pathway was inferred from Homo sapiens pathway WP2369 with a 51.0% conversion rate.
Classified as: altered transcription pathway

Histones can undergo many post-translational modifications that are involved in transcription regulation. This pathway provides an overview of various  modifications for histones H3 and H4 and the enzymes that catalyze the modifications, where known.

How the pathway is wired:
- (H3F3A (H3-3A), H3F3B, HIST1H3A, HIST1H3B, HIST1H3C, HIST1H3D, HIST1H3E, HIST1H3F, HIST1H3G, HIST1H3H, HIST1H3I, HIST1H3J, HIST2H3A, HIST2H3C, HIST2H3D) is converted to H3 {K4me3} (catalysed by COMPASS (KMT2A:KMT2D:KMT2C:MLL4:SETD1A:SETD1B complex))
- (H3F3A (H3-3A), H3F3B, HIST1H3A, HIST1H3B, HIST1H3C, HIST1H3D, HIST1H3E, HIST1H3F, HIST1H3G, HIST1H3H, HIST1H3I, HIST1H3J, HIST2H3A, HIST2H3C, HIST2H3D) is converted to H3 {K36me3} (catalysed by SETD2)
- (H3F3A (H3-3A), H3F3B, HIST1H3A, HIST1H3B, HIST1H3C, HIST1H3D, HIST1H3E, HIST1H3F, HIST1H3G, HIST1H3H, HIST1H3I, HIST1H3J, HIST2H3A, HIST2H3C, HIST2H3D) is converted to H3 {K27me1}
- (H3F3A (H3-3A), H3F3B, HIST1H3A, HIST1H3B, HIST1H3C, HIST1H3D, HIST1H3E, HIST1H3F, HIST1H3G, HIST1H3H, HIST1H3I, HIST1H3J, HIST2H3A, HIST2H3C, HIST2H3D) is converted to H3 {K4me1}
- (H3F3A (H3-3A), H3F3B, HIST1H3A, HIST1H3B, HIST1H3C, HIST1H3D, HIST1H3E, HIST1H3F, HIST1H3G, HIST1H3H, HIST1H3I, HIST1H3J, HIST2H3A, HIST2H3C, HIST2H3D) is converted to H3 {K9me1}
- (H3F3A (H3-3A), H3F3B, HIST1H3A, HIST1H3B, HIST1H3C, HIST1H3D, HIST1H3E, HIST1H3F, HIST1H3G, HIST1H3H, HIST1H3I, HIST1H3J, HIST2H3A, HIST2H3C, HIST2H3D) is converted to H3 {K9ac}
- (H3F3A (H3-3A), H3F3B, HIST1H3A, HIST1H3B, HIST1H3C, HIST1H3D, HIST1H3E, HIST1H3F, HIST1H3G, HIST1H3H, HIST1H3I, HIST1H3J, HIST2H3A, HIST2H3C, HIST2H3D) is converted to H3 {K14ac}
- (H3F3A (H3-3A), H3F3B, HIST1H3A, HIST1H3B, HIST1H3C, HIST1H3D, HIST1H3E, HIST1H3F, HIST1H3G, HIST1H3H, HIST1H3I, HIST1H3J, HIST2H3A, HIST2H3C, HIST2H3D) is converted to H3 {K79me1/2}
- (H3F3A (H3-3A), H3F3B, HIST1H3A, HIST1H3B, HIST1H3C, HIST1H3D, HIST1H3E, HIST1H3F, HIST1H3G, HIST1H3H, HIST1H3I, HIST1H3J, HIST2H3A, HIST2H3C, HIST2H3D) is converted to H3 {K79me3}
- (H3F3A (H3-3A), H3F3B, HIST1H3A, HIST1H3B, HIST1H3C, HIST1H3D, HIST1H3E, HIST1H3F, HIST1H3G, HIST1H3H, HIST1H3I, HIST1H3J, HIST2H3A, HIST2H3C, HIST2H3D) is converted to H3 {K27me2}
- (H3F3A (H3-3A), H3F3B, HIST1H3A, HIST1H3B, HIST1H3C, HIST1H3D, HIST1H3E, HIST1H3F, HIST1H3G, HIST1H3H, HIST1H3I, HIST1H3J, HIST2H3A, HIST2H3C, HIST2H3D) is converted to H3 {K27me3} (catalysed by PRC2-AEBP2 (EZH1:EZH2:EED:AEBP2 complex))
- (H3F3A (H3-3A), H3F3B, HIST1H3A, HIST1H3B, HIST1H3C, HIST1H3D, HIST1H3E, HIST1H3F, HIST1H3G, HIST1H3H, HIST1H3I, HIST1H3J, HIST2H3A, HIST2H3C, HIST2H3D) is converted to H3 {K9me2/3} (catalysed by (SUV39H1, SUV39H2))
- (H3F3A (H3-3A), H3F3B, HIST1H3A, HIST1H3B, HIST1H3C, HIST1H3D, HIST1H3E, HIST1H3F, HIST1H3G, HIST1H3H, HIST1H3I, HIST1H3J, HIST2H3A, HIST2H3C, HIST2H3D) is converted to H3 {K18ac}
- (H3F3A (H3-3A), H3F3B, HIST1H3A, HIST1H3B, HIST1H3C, HIST1H3D, HIST1H3E, HIST1H3F, HIST1H3G, HIST1H3H, HIST1H3I, HIST1H3J, HIST2H3A, HIST2H3C, HIST2H3D) is converted to H3 {K23ac}
- (H3F3A (H3-3A), H3F3B, HIST1H3A, HIST1H3B, HIST1H3C, HIST1H3D, HIST1H3E, HIST1H3F, HIST1H3G, HIST1H3H, HIST1H3I, HIST1H3J, HIST2H3A, HIST2H3C, HIST2H3D) is converted to H3 {K36ac}
- (H3F3A (H3-3A), H3F3B, HIST1H3A, HIST1H3B, HIST1H3C, HIST1H3D, HIST1H3E, HIST1H3F, HIST1H3G, HIST1H3H, HIST1H3I, HIST1H3J, HIST2H3A, HIST2H3C, HIST2H3D) is converted to H3 {S10ph}
- (H3F3A (H3-3A), H3F3B, HIST1H3A, HIST1H3B, HIST1H3C, HIST1H3D, HIST1H3E, HIST1H3F, HIST1H3G, HIST1H3H, HIST1H3I, HIST1H3J, HIST2H3A, HIST2H3C, HIST2H3D) is converted to H3 {R8ci}
- (HIST1H4A, HIST1H4B, HIST1H4C (LOC525863), HIST1H4D, HIST1H4E, HIST1H4F, HIST1H4G, HIST1H4H, HIST1H4I, HIST1H4J, HIST1H4K, HIST1H4L, HIST4H4) is converted to H4 {K20me3} (catalysed by (SUV420H1 (KMT5B), SUV420H2 (KMT5C)))
- (HIST1H4A, HIST1H4B, HIST1H4C (LOC525863), HIST1H4D, HIST1H4E, HIST1H4F, HIST1H4G, HIST1H4H, HIST1H4I, HIST1H4J, HIST1H4K, HIST1H4L, HIST4H4) is converted to H4 {K5ac}
- (HIST1H4A, HIST1H4B, HIST1H4C (LOC525863), HIST1H4D, HIST1H4E, HIST1H4F, HIST1H4G, HIST1H4H, HIST1H4I, HIST1H4J, HIST1H4K, HIST1H4L, HIST4H4) is converted to H4 {K8ac}
- (HIST1H4A, HIST1H4B, HIST1H4C (LOC525863), HIST1H4D, HIST1H4E, HIST1H4F, HIST1H4G, HIST1H4H, HIST1H4I, HIST1H4J, HIST1H4K, HIST1H4L, HIST4H4) is converted to H4 {K12ac}
- (HIST1H4A, HIST1H4B, HIST1H4C (LOC525863), HIST1H4D, HIST1H4E, HIST1H4F, HIST1H4G, HIST1H4H, HIST1H4I, HIST1H4J, HIST1H4K, HIST1H4L, HIST4H4) is converted to H4 {K16ac}
- (HIST1H4A, HIST1H4B, HIST1H4C (LOC525863), HIST1H4D, HIST1H4E, HIST1H4F, HIST1H4G, HIST1H4H, HIST1H4I, HIST1H4J, HIST1H4K, HIST1H4L, HIST4H4) is converted to H4 {K91ac}

Also drawn, without a connecting line: (ASH1L, DOT1L, EHMT1, BAT8 (EHMT2), EZH1, EZH2, KMT2A, KMT2D, KMT2C, MLL4, KMT2E, NSD1, PRDM2, SET, SETBP1, SETD1A, SETD1B, SETD2, SETD3, SETD4, SETD5, SETD6, SETD7, SETD8 (KMT5A), SETD9, SETDB1, SETDB2, SETMAR, SMYD1, SMYD2, SMYD3, SMYD4, SMYD5, SUV39H1, SUV39H2, SUV420H1 (KMT5B), SUV420H2 (KMT5C))

Members (44): ASH1L, H3-3A, HIST1H3D, HIST1H3J, HIST2H3D, DOT1L, EHMT1, EHMT2, EZH1, EZH2, KMT2A, KMT2D, KMT2C, KMT2E, NSD1, PRDM2, SET, SETBP1, SETD1A, SETD1B, SETD2, SETD3, SETD4, SETD5, SETD6, SETD7, KMT5A, SETD9, SETDB1, SETDB2, SETMAR, SMYD1, SMYD2, SMYD3, SMYD4, SMYD5, SUV39H1, SUV39H2, KMT5B, KMT5C, EED, AEBP2, LOC525863, HIST1H4D

Diagram labels: COMPASS Complex; Histone H3 Genes; Histone H3/4 Lysine Methytransferases; PRC2-AEBP2 Complex; Clr4 homologs; Suv4-20h homologs; Histone H4 Genes
Literature for components:
- SETD2: PMID 11839797
References:
- Wikipedians (2013) Histone Wikipedia. URL http://en.wikipedia.org/wiki/Histone
- Krogan NJ et al. (2002) COMPASS, a histone H3 (Lysine 4) methyltransferase required for telomeric silencing of gene expression. J Biol Chem. PMID 11805083
- Strahl BD et al. (2002) Set2 is a nucleosomal histone H3-selective methyltransferase that mediates transcriptional repression. Mol Cell Biol. PMID 11839797
- Kuzmichev A et al. (2002) Histone methyltransferase activity associated with a human multiprotein complex containing the Enhancer of Zeste protein. Genes Dev. PMID 12435631
- Wikipedians (2013) Histone_methyltransferase Wikipedia. URL http://en.wikipedia.org/wiki/Histone_methyltransferase
- Rea S et al. (2000) Regulation of chromatin structure by site-specific histone H3 methyltransferases. Nature. PMID 10949293
- Schotta G et al. (2004) A silencing pathway to induce H3-K9 and H4-K20 trimethylation at constitutive heterochromatin. Genes Dev. PMID 15145825